MNXR157837: Transport of GluThrLys, Extracellular

Reaction: PMF (MNXM01) [side 1] + Glutamyl-Threonyl-Lysine (MNXM744721) [side 1] = PMF (MNXM01) [side 2] + Glutamyl-Threonyl-Lysine (MNXM744721) [side 2]
Mass and charge balanced. Transport between compartments.
Compounds:
- PMF (MNXM01; mnx:PMF), H, charge 1, SMILES [H+]
- Glutamyl-Threonyl-Lysine (MNXM744721; biggM:gluthrlys), C15H28N4O7, charge 0, SMILES C[C@@H](O)[C@H](NC(=O)[C@H](N)CCC(=O)[O-])C(=O)N[C@H](CCCC[NH3+])C(=O)O

The same reaction in each source database:
- BiGG GLUTHRLYSt (Transport of GluThrLys, Extracellular): H+ [cytosol] + Glutamyl-Threonyl-Lysine [cytosol] = H+ [extracellular] + Glutamyl-Threonyl-Lysine [extracellular]
- VMH GLUTHRLYSt: h [extracellular] + Glutamyl-Threonyl-Lysine [extracellular] => h [cytosol] + Glutamyl-Threonyl-Lysine [cytosol]
